Text mining of the figure suggests these Homo sapiens genes: MAL, GLA, MB

Caption: Metabolic model of C4 assimilation, rates of reaction, and net fluxes between and . The overall scheme reports the reactions of the (), Rubisco carboxylation, the reactions of the pathway, the synthesis of starch, respiration, and glyoxylate recycling reactions. The tables, with the corresponding enzyme names, show the actual reaction rates, expressed relative to (5.13 μmol m−2 s−1), per unit of substrate transformed. Rates were estimated by parameterizing the model equations () with data measured under = 125 μE m−2 s−1 (A = 3.96 μmol m−2 s−1; = 1.17 μmol m−2 s−1; = 28.6 μmol m−2 s−1), the output of the C4 model ( = 5.35 μmol m−2 s−1; = 5.89 μmol m−2 s−1; = 0.44 μmol m−2 s−1), and the output of the model ( = 0.23) under three characteristic ratios of ATP partitionings. These were numbered 1, 2, and 3. Condition 1 corresponds to the lowest ATP available in (ATP partitioning similar to that under blue light; ), condition 2 corresponds to an intermediate ATP availability in (ATP partitioning equal to that under red light; ), and condition 3 corresponds to the highest ATP available in (ATP partitioning equal to that under green light; ). The inset shows net metabolite fluxes between and in multiples of . The ATP demand in (ATPBS) and (ATPM), the total NADPH demand (NADPHTOT), and the were also calculated in the same three relevant conditions. PYR, Pyruvic acid.
Paper: The Operation of Two Decarboxylases, Transamination, and Partitioning of C4 Metabolic Processes between Mesophyll and Bundle Sheath Cells Allows Light Capture To Be Balanced for the Maize C4 Pathway. Chandra Bellasio, et al. Plant Physiol. 2014 Jan;164(1):466-480. PMC3875822, F1
Pathway figure: Metabolic model of C4 assimilation, rates of reaction, and net fluxes between  and
